Organism: Shewanella loihica PV-4
Source: RegPrecise 3
Regulator type: Transcription factor
Regulation mode: repressor
Size: 3 genes in 2 operons
Method: comparative genomics reconstruction; positions are relative to the first gene's start codon

Regulated operons:
- nnrS. Site: ACATGCATATAAATTACACCT at -64 (score 5.2). Genes: nnrS (Shew_2322): NnrS protein involved in response to NO.
- hcp-hcr. Site: ACGTGCAAATAAAAAGCATGA at -41 (score 5.1). Genes: hcp (Shew_1069): Hydroxylamine reductase (EC 1.7.-.-); hcr (Shew_1070): NADH oxidoreductase hcr (EC 1.-.-.-).

Regulon: NsrR regulon
Biological process: Nitrosative stress response
Effector: Nitric oxide
Regulator family: Rrf2
Regulator locus tag: Shew_3810
Regulog: NsrR - Shewanellaceae
